Organism: Pseudomonas aeruginosa PAO1
Location: Outer Membrane Vesicle
General function: protein folding, cellular protein metabolic process, protein refolding
Specific function: ATP binding

Protein: GroEL protein 60 kD chaperonin (groEL, PA4385); also called mopA